An enzyme

Reaction
  aurachin C + NAD(P)H + H+ + O2 = 4-hydroxy-2-methyl-3-oxo-4-[(2E,6E)-farnesyl]-3,4-dihydroquinoline 1-oxide + NAD(P)+ + H2O (overall reaction)
  (1a) aurachin C + NAD(P)H + H+ + O2 = 2-hydroxy-1a-methyl-7a-[(2E,6E)-farnesyl]-1a,2-dihydrooxireno[2,3-b]quinolin-7(7aH)-one + NAD(P)+ + H2O
  (1b) 2-hydroxy-1a-methyl-7a-[(2E,6E)-farnesyl]-1a,2-dihydrooxireno[2,3-b]quinolin-7(7aH)-one = 4-hydroxy-2-methyl-3-oxo-4-[(2E,6E)-farnesyl]-3,4-dihydroquinoline 1-oxide

Reactions in KEGG
  Aurachin C + NADH + H+ + Oxygen <=> 4-Hydroxy-2-methyl-3-oxo-4-[(2E,6E)-farnesyl]-3,4-dihydroquinoline 1-oxide + NAD+ + H2O (R11382)
  Aurachin C + NADPH + H+ + Oxygen <=> 4-Hydroxy-2-methyl-3-oxo-4-[(2E,6E)-farnesyl]-3,4-dihydroquinoline 1-oxide + NADP+ + H2O (R11383)
  Aurachin C + NADH + H+ + Oxygen <=> Aurachin C epoxide + NAD+ + H2O (R11384)
  Aurachin C + NADPH + H+ + Oxygen <=> Aurachin C epoxide + NADP+ + H2O (R11385)
  Aurachin C epoxide <=> 4-Hydroxy-2-methyl-3-oxo-4-[(2E,6E)-farnesyl]-3,4-dihydroquinoline 1-oxide (R11386)

Substrates
  aurachin C; NADH; NADPH; H+; O2; 2-hydroxy-1a-methyl-7a-[(2E,6E)-farnesyl]-1a,2-dihydrooxireno[2,3-b]quinolin-7(7aH)-one

Products
  4-hydroxy-2-methyl-3-oxo-4-[(2E,6E)-farnesyl]-3,4-dihydroquinoline 1-oxide; NAD+; NADP+; H2O; 2-hydroxy-1a-methyl-7a-[(2E,6E)-farnesyl]-1a,2-dihydrooxireno[2,3-b]quinolin-7(7aH)-one

Pathways
  Biosynthesis of various antibiotics (map00998)
  Metabolic pathways (map01100)
  Biosynthesis of secondary metabolites (map01110)

Name of this enzyme: aurachin C monooxygenase/isomerase
EC 1.14.13.222
Class: Oxidoreductases > Acting on paired donors, with incorporation or reduction of molecular oxygen > With NADH or NADPH as one donor, and incorporation of one atom of oxygen into the other donor
Systematic name: aurachin C:NAD(P)H:oxygen oxidoreductase (4-hydroxy-2-methyl-3-oxo-4-farnesyl-3,4-dihydroquinoline-1-oxide-forming)
Also called: auaG (gene name); aurachin C monooxygenase

Comment
  The aurachin C monooxygenase from the bacterium Stigmatella aurantiaca accepts both NADH and NADPH as cofactor, but has a preference for NADH. It catalyses the initial steps in the conversion of aurachin C to aurachin B. The FAD-dependent monooxygenase catalyses the epoxidation of the C2-C3 double bond of aurachin C, which is followed by a semipinacol rearrangement, causing migration of the farnesyl group from C3 to C4.

Orthologs
  aurachin C monooxygenase/isomerase (auaG, K21272)

History
  EC 1.14.13.222 created 2016

References
  Katsuyama Y et al. A semipinacol rearrangement directed by an enzymatic system featuring dual-function FAD-dependent monooxygenase. Angew Chem Int Ed Engl 51:9437-40 (2012) PMID:22907798
